acetyl-CoA carboxyltransferase

Organism: Escherichia coli ATCC 8739

Subunits
Acetyl-coenzyme A carboxylase carboxyl transferase subunit alpha (accA, UniProt B1IQF6), 2 copies, EC 6.4.1.2. Component of the acetyl coenzyme A carboxylase (ACC) complex. First, biotin carboxylase catalyzes the carboxylation of biotin on its carrier protein (BCCP) and then the CO(2) group is transferred by the carboxyltransferase to acetyl-CoA to form malonyl-CoA.
Acetyl-coenzyme A carboxylase carboxyl transferase subunit beta (accD, UniProt P0A9Q5), 2 copies, EC 6.4.1.2. Involved in acetyl-CoA carboxylase activity. Controls translation of mRNA for both itself and the alpha-subunit (accA) by binding to a probable hairpin in the 5' of the mRNA. Binding to mRNA inhibits translation; this is partially relieved by acetyl-CoA. Increasing amounts of mRNA also inhibit enzyme activity.

Reactions catalysed
a biotinylated [BCCP dimer] + Hydrogen Ion + Phosphate + Adenosine diphosphate + Malonyl-CoA <= Water + Acetyl-CoA + Adenosine triphosphate + carboxylated-biotinylated [BCCP dimer]